Pathway figure: Genomic rearrangements that contribute to pathogenesis of ALK- ALCL () represents ALK- ALCL harboring DUSP22-rearrangement and associated signaling pathways
Paper: Updates in pathobiological aspects of anaplastic large cell lymphoma. Rui Wu, et al. Front Oncol. 2023;13(25):1241532. PMC10556522, F2
Text mining of the figure suggests these Homo sapiens genes: CD58, MYC, IKZF1, IRF4, WWOX, ERBB4, BATF3, PRDM1, ANKRD11, KMT2D, TBL1XR1, DUSP22, ROS1, NCOR2, NFKB2

Caption: Schematic illustration of genomic rearrangements that contribute to pathogenesis of ALK- ALCL () represents ALK- ALCL harboring DUSP22-rearrangement and associated signaling pathways. () represents ALK- ALCL harboring TP63-rearrangement and associated signaling pathways. () represents various driver oncogenic fusions involving tyrosine kinase and transcription factors, as well as high-frequency mutations that constitute an independent subgroup of ALK- ALCL.
